Organism: Homo sapiens

Ligands in cell-cell communication lists:
1. TGFA (Protransforming growth factor alpha): listed by Cellinker (via LIANA)

Receptor: CNIH1
Protein name: Protein cornichon homolog 1